# feruloyl-CoA:malonyl-CoA C-feruloyltransferase (decarboxylating)
KEGG reaction R08806

Equation
Feruloyl-CoA + Malonyl-CoA <=> Feruloyl-diketide-CoA + CoA + CO2

Compounds
  CoA (C00010, C21H36N7O16P3S)
  CO2 (C00011, CO2)
  Malonyl-CoA (C00083, C24H38N7O19P3S)
  Feruloyl-CoA (C00406, C31H44N7O19P3S)
  Feruloyl-diketide-CoA (C17741, C33H46N7O20P3S)

Substrate-product pairs
  CoA / Feruloyl-CoA (RC00004)
  Feruloyl-CoA / Feruloyl-diketide-CoA (RC02955)

Pathways
  Stilbenoid, diarylheptanoid and gingerol biosynthesis (map00945)
  Biosynthesis of secondary metabolites (map01110)

Enzymes
  phenylpropanoylacetyl-CoA synthase (EC 2.3.1.218)

Orthologs
  phenylpropanoylacetyl-CoA synthase (DCS, K13233)

Comment
  diketide-CoA synthase (DCS)

Cross-references
  RHEA: 35118
